SPTB
Organism: Homo sapiens
Identifier: P11277
Protein name: Spectrin beta chain, erythrocytic

Regulation collected from pathway and interaction resources:
1. ADD1+ADD2+EPB41+GYPC+SLC2A1+SLC4A1+STOM complex activates SPTB [SIGNOR; PMID 22465511]
2. ANK1+CD47+EPB42+GYPA+GYPB+ICAM4+RHAG+RHCE+SLC2A1+SLC4A1 complex activates SPTB [SIGNOR; PMID 22465511]
3. GATA1 (Erythroid transcription factor) induces transcription of SPTB [ARACNe-GTEx, ExTRI, JASPAR, NTNU.Curated, ReMap, DoRothEA confidence B; PMID 10936858]
4. Binding partners, no direction known: ADD1 [BioGRID, HPRD; PMID 8663089, 9679146]; SPTA1 [BioGRID, DIP, HINT, HPRD, IntAct, Lit-BM-17, SPIKE; PMID 1634521, 8226774, 12820899, 20197550, 33961781, 17145710]; SPTAN1 [BioGRID, HINT, HPRD, Lit-BM-17, SPIKE; PMID 9890967, 12820899, 17607528, 17145710]

Intercellular roles and location: intracellular